5beta-Pregnane-11beta,17alpha,21-triol-3,20-dione (cpd03252) in ModelSEED biochemistry

formula C21H32O5, charge 0, mass 364.0; SMILES C[C@]12CCC(=O)C[C@H]1CC[C@@H]1[C@@H]2[C@@H](O)C[C@@]2(C)[C@H]1CC[C@]2(O)C(=O)CO; InChIKey ACSFOIGNUQUIGE-AIPUTVCKSA-N

Synonyms: (5beta,11beta)-11,17,21-trihydroxypregnane-3,20-dione; 11-beta,17,21-trihydroxy-5-beta-pregnane-3,20-dione; 11beta,17alpha,21-Trihydroxy-5beta-pregnane-3,20-dione; 11beta,17alpha,21-trihydroxy-5beta-pregnane-3,20-dione; 5beta-dihydrocortisol; dihydrocortisol

KEGG C05471; ChEBI 732

Formed in:
- NAD + Urocortisol <=> NADH + H+ + 5beta-Pregnane-11beta,17alpha,21-triol-3,20-dione (rxn03302, EC 1.1.1.50)
- NADP + Urocortisol <=> NADPH + H+ + 5beta-Pregnane-11beta,17alpha,21-triol-3,20-dione (rxn03303, EC 1.1.1.50)
Consumed in:
- NADP + 5beta-Pregnane-11beta,17alpha,21-triol-3,20-dione <=> NADPH + H+ + Cortisol (rxn02039, EC 1.3.1.3)